MNXR158122: Hexadecanoyl acyl carrier proteinmalonyl CoA C acyltransferase

Reaction: Trans Hexadec 2 enoyl acyl carrier protein (MNXM1091733) + NADH (MNXM10) = Hexadecanoyl acyl carrier protein (MNXM1093139) + NAD(+) (MNXM8)
Not balanced or not checked.

The same reaction in each source database:
- BiGG HDMAT7 (Hexadecanoyl acyl carrier proteinmalonyl CoA C acyltransferase): Nicotinamide adenine dinucleotide + Hexadecanoyl acyl carrier protein = H+ + Nicotinamide adenine dinucleotide - reduced + Trans Hexadec 2 enoyl acyl carrier protein
